Caption: Model for the activity-dependent control of Ca2+/calmodulin (CaM) regulated neuronal nitric oxide synthase (nNOS) signaling and function. nNOSμ localizes to the dystrophin glycoprotein complex by binding a-syntrophin (a-syn), where it opposes blood vessel constriction during exercise. The spliced nNOS isoforms nNOSμ and nNOSβ (?) may regulate muscle fatigue and exercise performance by promoting normal ryanodine receptor 1 (RyR1) activity. SNO represents S-nitrosylation of regulatory cysteine thiols. RyR1 releases Ca2+ into the cytosol during contraction, while a sarcoplasmic reticulum Ca2+-ATPase (SERCA) pumps Ca2+ from the cytosol back into the sarcoplasmic reticulum (SR). 1 nNOSμ signaling is increased by endurance type exercise. 2 Prolonged inactivity leads to dissociation of nNOSμ from the sarcolemma inducing atrophy through a forkhead transcription factor (FoxO) mediated pathway. 3 In Duchenne muscular dystrophy, loss of dystrophin destabilizes the dystrophin glycoprotein complex (DGC), and impairs the vasoregulatory function of nNOSμ, leading to RyR1 destabilization, pathogenic nNOSμ-mediated RyR1 hypernitrosylation and Ca2+ leak. 4 RyR1 Ca2+ leak can lead to muscle damage, weakness, and fatigue. RyR1 Ca2+ leak can further inappropriately activate nNOSμ, leading to further RyR1 nitrosylation and progressively more damaging Ca2+ leakage in a severely detrimental feed-forward loop
Paper: nNOS regulation of skeletal muscle fatigue and exercise performance. Justin M. Percival. Biophys Rev. 2011 Dec;3(4):209-217. PMC5425689, F1
Pathway figure: The activity-dependent control of Ca2+/calmodulin (CaM) regulated neuronal nitric oxide synthase (nNOS) signaling and function
